Regulated entity: MAPKAPK2
Type: protein
Organism: Homo sapiens
Identifier: P49137
Protein name: MAP kinase-activated protein kinase 2

Curated causal relations that act on it:
- ERK1/2 (protein family: MAPK3, MAPK1) up-regulates MAPKAPK2 by phosphorylation.
  Evidence (PMID 14967450; Homo sapiens; inferred from 70% family members): Erk phosphorylates multiple cytoplasmatic and cytoskeletal proteins, including mapk-activated protein kinases and the ribosomal p70-s6 kinase
- Gbeta (protein family: GNB5, GNB3, GNB1, GNB2, GNB4) up-regulates MAPKAPK2 by phosphorylation.
  Evidence (PMID 14967450; Homo sapiens; inferred from 70% family members): Erk phosphorylates multiple cytoplasmatic and cytoskeletal proteins, including mapk-activated protein kinases and the ribosomal p70-s6 kinase
- MAPK1 (Mitogen-activated protein kinase 1) up-regulates MAPKAPK2 by phosphorylation at Thr334 (QSTKVPQtPLHTSRV), Thr222 (TSHNSLTtPCYTPYY), Ser272 (SNHGLAIsPGMKTRI).
  Evidence (PMID 8846784; Homo sapiens): Using novel methodology we demonstrate that activation of mapkap kinase-2 requires the phosphorylation of any two of the three residues thr222, ser272 and thr334. gst-mapkap kinase-2 lacking the n-terminal domain was inactive, but activated fully when phosphorylated at thr222, ser272 and thr334 by p42 mapk or rk.
- MAPK14 (Mitogen-activated protein kinase 14) up-regulates the activity of MAPKAPK2 by phosphorylation at Ser272 (SNHGLAIsPGMKTRI), Thr25 (APPPQPPtPALPHPP), Thr334 (QSTKVPQtPLHTSRV), Thr222 (TSHNSLTtPCYTPYY), Thr317 (PTQRMTItEFMNHPW), Thr206 (PNAILKLtDFGFAKE).
  Evidence (PMID 14499342; Homo sapiens, neutrophil): Mapk-activated protein kinase-2 (mk2) is activated by p38 mapk in human neutrophils.
  Evidence (PMID 8846784; Homo sapiens): Here we show that in vitro rk phosphorylates human gst-mapkap kinase-2 at thr25 in the proline-rich n-terminal region thr222 and ser272 in the catalytic domain and thr334 in the c-terminal domain. Using novel methodology we demonstrate that activation of mapkap kinase-2 requires the phosphorylation
  Evidence (PMID 7592979; in vitro): In Vitro Activation of MAPKAP Kinase 2 by p38/40. the constitutively active mutant T205E,T317E shows no changes in activity after treatment with the p38/40 fraction
- MAPK3 (Mitogen-activated protein kinase 3) up-regulates MAPKAPK2 by phosphorylation.
  Evidence (PMID 23583303; Homo sapiens): Erk phosphorylates multiple cytoplasmatic and cytoskeletal proteins, including mapk-activated protein kinases and the ribosomal p70-s6 kinase
  Evidence (PMID 14967450; Homo sapiens): Erk phosphorylates multiple cytoplasmatic and cytoskeletal proteins, including mapk-activated protein kinases and the ribosomal p70-s6 kinase